RAP1 regulon (part 1 of 3)
Candida albicans SC5314, YEASTRACT+

Systematic name: C2_10080W_A
Product: DNA-binding transcription factor
Targets: 5367 genes: 57 with DNA binding evidence, 5365 with expression evidence, 55 with both
Sign: positive means that the factor raises the gene's expression

Chip-on-chip (direct evidence; Lavoie 2010, PMID 20231876). Strain SC5314. Condition: Control. Genes bound (57):
ACT1, ADE8, C1_13690C_A, C2_01750C_A, C2_01760C_A, C2_02260W_A, C2_04490W_A, C2_04500W_A, C3_04590W_A, C3_05250C_A, C3_05460W_A, C4_00950C_A, C4_06710W_A, C5_00580W_A, C5_02510C_A, C5_02520W_A, C7_02090C_A, C7_02100W_A, CAM1, CR_03260W_A, VHT1, CR_03780C_A, CR_04820W_A, DOT6, DPP1,
EFT2, EPL1, FAB1, FAD3, HGT5, KRE1, MCM1, MET14, MIG1, MNN9, MRP17, NOP1, OP4, OPI1, PET9, PTC8, RAD51, RDN5, RPL7, RPS3, RPS5, SAM2, SEF1, SFP1, SRD1,
STP1, TEA1, TIM22, TLO16, TNA1, TRP2, URA3

RNA-seq analysis - WT vs TF Deletion (indirect evidence; PMID 40265929). Strain SC5314. Condition: Cultured in YPD medium with 400 micromolar of iron chelator bathophenanthrolinedisulfonic acid (BPS) for 24 h, and subsequently cultured in YPD medium for 5h. Transcription factor gene deletion. Genes negatively regulated (2):
C1_00020C_A, C1_00030C_A

RNA-seq analysis - TF Over-expression vs WT (indirect evidence; PMID 39575984). Strain SC5314. Condition: RNA-seq was performed on cells grown in SC medium (0.67% yeast nitrogen base with ammonium sulfate, 2% glucose, 0.079% complete supplement mixture) at 30°C. Cells were subcultured from an overnight YPD culture to an initial OD600 of 0.5 in SC medium and grown to early exponential phase. Genes negatively regulated (1430):
AAF1, AAH1, AAP1, AAT1, ABC1, ABP140, ABZ1, ACC1, ACH1, ACO2, ACP12, ACS2, ACT1, ADA2, ADE1, ADE12, ADE13, ADE17, ADE2, ADE4, ADE5,7, ADE6, ADE8, ADH1, ADK1,
ADR1, VIP1, AFT2, AGC1, AHA1, AHR1, AIP2, ALD6, ALG7, ALO1, ALS5, AMN1, AMO2, ANT1, AOX2, APM1, APN2, ARG11, ARO1, ARO10, ARO2, ARO3, ARO4, ARO7, ARO8,
ARO80, ARP2, ARX1, ASC1, ASE1, ASF1, ASG1, ASN1, ATF1, ATM1, ATO1, ATO10, ATO2, ATP1, ATP16, ATP17, ATP19, ATP2, ATX1, AVT1, BAS1, BAT21, BAT22, BDF1, BEM1,
BIO32, BMT7, BOI2, BRE1, BUD23, BUL1, C1_00020C_A, C1_00190C_A, C1_00210C_A, NAA25, C1_00510W_A, C1_00810W_A, C1_00980W_A, C1_01010W_A, C1_01150C_A, C1_01160C_A, HOT1, C1_01490W_A, C1_01580W_A, C1_01680C_A, C1_01940C_A, C1_01970W_A, C1_02210W_A, C1_02240W_A, C1_02330C_A,
C1_02370C_A, C1_02740C_A, RSC2, C1_02760W_A, C1_02780W_A, C1_02850W_A, C1_02970W_A, C1_03040W_A, C1_03180W_A, C1_03370W_A, C1_03410W_A, C1_03430W_A, C1_03460C_A, C1_03470C_A, C1_03490W_A, C1_03510C_A, C1_03910C_A, C1_03940W_A, C1_04110W_A, C1_04180W_A, BST1, C1_04270C_A, C1_04350C_A, C1_04370C_A, C1_04510W_A,
C1_04600C_A, C1_04620W_A, C1_04720W_A, C1_04840C_A, C1_04850C_A, C1_04910C_A, C1_04930C_A, C1_05010C_A, C1_05220C_A, C1_05360C_A, C1_05490C_A, C1_05720W_A, C1_05730W_A, C1_05920W_A, C1_05950C_A, SKY1, C1_06320W_A, C1_06360W_A, C1_06470W_A, C1_06500W_A, C1_06630W_A, C1_06760C_A, C1_06770W_A, C1_06800W_A, C1_06820W_A,
C1_06890C_A, C1_06980C_A, C1_07090C_A, C1_07130C_A, C1_07360W_A, C1_07400C_A, C1_07610C_A, C1_07640C_A, C1_07790C_A, NUO4, C1_08080C_A, C1_08440C_A, C1_08690W_A, C1_08770W_A, C1_08900W_A, C1_08920W_A, C1_08930C_A, C1_09210C_A, C1_09350W_A, C1_09540W_A, C1_09570W_A, C1_09710C_A, C1_09790C_A, C1_09810W_A, C1_09820C_A,
C1_09910C_A, C1_10110W_A, C1_10200C_A, C1_10320W_A, C1_10440W_A, C1_10470W_A, C1_10500W_A, C1_10690W_A, C1_10850W_A, C1_10880W_A, C1_10950C_A, C1_10970W_A, C1_11000C_A, C1_11020W_A, C1_11050W_A, C1_11140W_A, C1_11320C_A, C1_11510C_A, C1_11580W_A, C1_11770C_A, C1_11880W_A, CWP419, C1_12040W_A, C1_12140W_A, C1_12440W_A,
C1_12610W_A, C1_12740W_A, C1_12750C_A, C1_12800W_A, C1_12910W_A, C1_13010W_A, C1_13040C_A, C1_13130C_A, C1_13260W_A, CGA1, C1_13330C_A, C1_13720W_A, C1_13820C_A, C1_14090W_A, C1_14160W_A, C1_14320C_A, C1_14520W_A, C2_00060C_A, HMA1, C2_00310W_A, C2_00410C_A, RSC58, C2_00620C_A, C2_00790C_A, RSC4,
C2_00890W_A, C2_01030W_A, C2_01050W_A, C2_01060C_A, C2_01070W_A, VPS54, NRI1, C2_01530C_A, C2_01540W_A, C2_01750C_A, C2_02090W_A, C2_02170W_A, ZRC1, C2_02270C_A, BNA32, C2_02710C_A, C2_02720W_A, BNA31, C2_03130W_A, C2_03410W_A, MNN42, C2_03830W_A, C2_03950W_A, C2_03970W_A, C2_04080W_A,
C2_04160W_A, C2_04170C_A, C2_04180C_A, C2_04400W_A, C2_04480W_A, C2_04490W_A, C2_04500W_A, C2_04830W_A, C2_05130W_A, C2_05270W_A, C2_05380W_A, C2_05410W_A, C2_05580W_A, C2_05710C_A, C2_05750W_A, C2_05760C_A, C2_05770W_A, C2_05840W_A, C2_05910W_A, C2_05960C_A, C2_05990C_A, C2_06120C_A, C2_06280C_A, C2_06410W_A, C2_06440C_A,
C2_06520C_A, C2_06560W_A, C2_06570C_A, C2_06650C_A, C2_06660W_A, C2_06800C_A, C2_07010W_A, C2_07030C_A, C2_07040W_A, C2_07140W_A, C2_07420W_A, C2_07540W_A, C2_07580W_A, C2_07650C_A, C2_07680W_A, C2_07740W_A, C2_08150W_A, C2_08160C_A, C2_08180C_A, C2_08450W_A, C2_08530C_A, C2_08630C_A, C2_08660C_A, C2_08850C_A, FPK1,
C2_09040W_A, C2_09070C_A, PPR11, C2_09610W_A, C2_09660W_A, C2_09780C_A, C2_09830C_A, C2_10010C_A, C2_10120W_A, C2_10160W_A, MIG2, C2_10720C_A, C2_10740C_A, C2_10790C_A, C2_10810W_A, C2_10820C_A, C3_00030C_A, C3_00170C_A, C3_00340W_A, C3_00360W_A, C3_00530C_A, C3_00570C_A, C3_00640W_A, C3_00660W_A, C3_01090W_A,
C3_01100W_A, C3_01180C_A, C3_01520C_A, C3_01680C_A, C3_01820W_A, C3_02030W_A, C3_02040C_A, C3_02180C_A, PET111, C3_02840W_A, C3_02850C_A, C3_02870C_A, C3_02880W_A, C3_02930W_A, C3_03020W_A, C3_03080W_A, C3_03130C_A, C3_03200C_A, C3_03440C_A, QCR6, C3_04350C_A, C3_04510W_A, C3_04620C_A, C3_04810C_A, C3_05060W_A,
C3_05120C_A, C3_05150W_A, C3_05280C_A, C3_05290C_A, C3_05320W_A, C3_05380W_A, C3_05460W_A, C3_05680W_A, C3_05750C_A, C3_05880C_A, C3_05900W_A, C3_05950W_A, C3_06420C_A, C3_06490W_A, C3_06520C_A, C3_06740W_A, C3_06750W_A, C3_06830C_A, IML3, C3_06950W_A, C3_07100C_A, C3_07140C_A, C3_07170C_A, C3_07290W_A, C3_07400W_A,
C3_07430W_A, C3_07450C_A, EVP1, C3_07650C_A, C3_07700W_A, C3_07740W_A, C4_00190W_A, C4_00230W_A, C4_00250W_A, C4_00330C_A, C4_00380W_A, C4_00490W_A, C4_00660W_A, C4_00690C_A, C4_00700C_A, C4_00740W_A, C4_00750C_A, C4_00770C_A, C4_00810C_A, C4_00820W_A, C4_01140C_A, C4_01220C_A, C4_01280C_A, C4_01290W_A, C4_01300W_A,
C4_01500W_A, C4_01710C_A, C4_01720C_A, C4_01820C_A, C4_02080W_A, C4_02240C_A, C4_02260C_A, C4_02400C_A, C4_02430W_A, C4_02850W_A, C4_03130W_A, C4_03140C_A, C4_03190W_A, C4_03230C_A, CPD2, AIF1, C4_03410W_A, C4_03700W_A, C4_03720C_A, C4_03730C_A, C4_03830W_A, C4_03930C_A, C4_04160W_A, C4_04230W_A, C4_04240C_A,
C4_04280C_A, C4_04300C_A, C4_04360W_A, C4_04390W_A, SAK1, C4_04520W_A, C4_04560C_A, C4_04720W_A, C4_04810C_A, C4_04870C_A, C4_04970C_A, C4_05080C_A, C4_05230C_A, C4_05310W_A, C4_05330C_A, C4_05360C_A, C4_05390W_A, C4_05850C_A, C4_06090C_A, C4_06140C_A, C4_06210C_A, C4_06220C_A, C4_06430C_A, C4_06450W_A, CCJ1,
C4_06670W_A, C4_06680C_A, C4_06790W_A, C4_06840W_A, C4_06850C_A, C4_06940C_A, C4_07130W_A, C4_07140W_A, C4_07150W_A, C4_07170C_A, C4_07260W_A, C5_00130C_A, C5_00250C_A, C5_00380W_A, C5_00510W_A, C5_00790C_A, C5_00800C_A, C5_00820W_A, C5_01020C_A, C5_01050C_A, C5_01070C_A, C5_01110W_A, C5_01470C_A, C5_01540W_A, C5_01550C_A,
C5_01560C_A, C5_01710C_A, C5_01900C_A, C5_01960C_A, C5_01990W_A, C5_02010C_A, C5_02110W_A, C5_02190C_A, C5_02320C_A, C5_02350C_A, OPY1, C5_02580W_A, C5_02660C_A, C5_02810W_A, C5_03100C_A, C5_03410C_A, C5_03480C_A, C5_03550W_A, C5_03830C_A, C5_03850W_A, C5_03970W_A, C5_04030W_A, C5_04290C_A, C5_04300C_A, C5_04340W_A,
C5_04410C_A, C5_04530W_A, CSU57, SPT4, C5_04720C_A, C5_04840C_A, C5_04850W_A, C5_04860C_A, COR1, C5_05240C_A, RHT1, C6_00170C_A, C6_00210W_A, C6_00490W_A, SME1, C6_00550W_A, C6_00940C_A, AEP1, C6_01040C_A, C6_01120C_A, C6_01130W_A, C6_01340C_A, C6_01350W_A, C6_01400W_A, C6_01450C_A,
C6_01460C_A, C6_01490C_A, C6_01520W_A, C6_01550C_A, C6_01750C_A, C6_01780C_A, C6_01810W_A, C6_01890C_A, C6_01980C_A, SLM2, C6_02090C_A, C6_02210W_A, C6_02230W_A, C6_02290C_A, C6_02350C_A, C6_02370C_A, C6_02380W_A, C6_02400W_A, C6_02420W_A, C6_02430W_A, C6_02690C_A, C6_02810C_A, C6_02880W_A, C6_02900C_A, C6_02980C_A,
C6_03000C_A, C6_03130W_A, C6_03320W_A, C6_03390W_A, C6_03440W_A, C6_03540W_A, C6_03950C_A, C6_03960W_A, C6_04050W_A, C6_04240W_A, C6_04450W_A, C6_04560W_A, C7_00010C_A, C7_00190W_A, C7_00270W_A, C7_00330C_A, C7_00380W_A, C7_00430W_A, CTR9, C7_00780W_A, C7_00910C_A, C7_01000C_A, C7_01010W_A, C7_01170C_A, C7_01210C_A,
C7_01260W_A, C7_01490W_A, C7_01510W_A, C7_01570C_A, C7_01600W_A, C7_01660C_A, C7_01880C_A, C7_01950W_A, C7_02080W_A, C7_02340C_A, C7_02540W_A, EPT1, C7_02780W_A, C7_02920W_A, SAP190, C7_03050W_A, C7_03270W_A, C7_03310W_A, C7_03350C_A, C7_03400C_A, C7_03410C_A, C7_03480W_A, SDD3, C7_03840W_A, C7_03850W_A,
C7_04060W_A, C7_04200C_A, CAG1, CAM1, CAM1-1, CAN2, CAT8, CBK1, CCC2, CCT3, CCT6, CCW14, CDA2, CDC19, CDC4, CDC47, CDC5, CDC6, CDC73, CDG1, CDR3, CDS1, CEF3, CEM1, CHA1,
CHO2, CHR1, CHT3, CIS2, CIT1, CKA1, CKB1, CKS1, CNS1, CNT, COI1, COX11, CPR6, CR_00130C_A, CR_00290W_A, CR_00340C_A, CR_00350W_A, CR_00380W_A, CR_00430C_A, CR_00460C_A, VHR1, CR_00810W_A, CR_01020C_A, CR_01220W_A, CR_01300W_A,
CR_01320C_A, CR_01510C_A, CR_01600C_A, CR_02060W_A, CR_02550C_A, CR_02880W_A, VHT1, CR_03660C_A, TAF12L, CR_04110W_A, CR_04140W_A, CR_04390C_A, CR_04560C_A, CR_04580W_A, CR_04600W_A, CR_04610C_A, CR_04750W_A, CR_04870C_A, CR_04940W_A, CR_05330W_A, CR_05370W_A, CR_05480W_A, CR_05680C_A, CR_05840W_A, CR_05910W_A,
CR_06020W_A, CR_06040W_A, CR_06170W_A, CR_06220C_A, CR_06230W_A, CR_06330C_A, CR_06450W_A, ICE2, CR_06680C_A, CR_06770C_A, CR_06820W_A, CR_07260C_A, CR_07460C_A, FUN30, CR_07690W_A, CR_07700W_A, CR_07760W_A, CR_08000C_A, CR_08130W_A, CR_08170C_A, CR_08470W_A, UBC9, CR_08580C_A, CR_08610W_A, CR_08830W_A,
CR_08900C_A, CR_08920W_A, CR_08930C_A, CR_08940W_A, CR_09010C_A, CR_09110C_A, CR_09190C_A, CR_09230C_A, CR_09240C_A, CR_09310W_A, CR_09330C_A, UBC7, CR_09350C_A, CR_09440C_A, PRP4, CR_09490W_A, CR_09510C_A, CR_09530C_A, CR_09590W_A, CR_09620C_A, CR_09640C_A, CR_09660W_A, CR_09670C_A, CR_09740W_A, CR_09800C_A,
CR_09830W_A, GNP2, CR_09990W_A, CR_10020C_A, CR_10040W_A, CR_10060W_A, CR_10120C_A, CR_10140W_A, CR_10170C_A, CR_10190C_A, CR_10280W_A, CR_10290C_A, CR_10380C_A, CR_10390W_A, CR_10400W_A, CR_10410C_A, CR_10420W_A, CR_10470C_A, CR_10500C_A, VPS3, CR_10600C_A, CR_10610C_A, BPL1, CR_10630W_A, CR_10640W_A,
CR_10730C_A, CSM1, CR_10750C_A, CR_10760C_A, CR_10770W_A, CR_10800C_A, CR_10810C_A, SMD1, CSE4, CST20, CTA26, CTA8, CTF1, CTM1, CTN3, CTP1, CTR1, CUE5, CUP2, CYB5, CYP1, CYS3, CYT1, CZF1, DAD4,
DAL7, DAL81, DAO2, DBF4, DBP2, DBP3, DBP8, DED1, DED81, DEF1, DIP2, DIP5, DLD1, DOG1, DOT1, DOT4, DOT6, DPP2, DRE2, DRS1, DSE1, DTD2, EBP7, ECM14, ECM15,
ECM3, EDC3, EFB1, EGD2, EIF4E, ELF1, ELP3, EMC9, EMP46, EMP70, ENG1, ENO1, ENP1, ERB1, ERF1, ERG12, ERG13, ERG2, ERG25, ERP5, ERV25, ERV29, ERV46, ESC4, EXO1,
FAA2-3, FAD2, FAD3, FAS1, FAS2, FBA1, FCY21, FCY23, FCY24, FDH3, FEN1, FEN12, FET31, FET99, FGR10, FGR29, FGR34, FGR37, FGR41, FGR44, FLC1, FLU1, FMA1, FMO2, FOL1,
FRE10, FRE9, FRP3, FRS1, FRS2, FTR1, FUM12, FUN12, FUN31, FUS1, GAL4, GAP1, GAP6, GBP2, GCD11, GCD6, GCD7, GCN1, GCN20, GCN4, GCV1, GCV2, GCV3, GDH3, GDS1,
GIM5, GIS2, GIT1, GIT3, GLC3, GLN3, GLY1, GND1, GNP3, GOR1, GPD1, GPD2, GPI7, GPM1, GPR1, GPT1, GPX1, GRF10, GSH2, GUA1, GUK1, GUT1, GUT2, GZF3, HAM1,
HAP2, HAP41, HAP43, HAP5, HBR2, HBR3, HCA4, HCH1, HCR1, HDA1, HEM1, HEM2, HEM3, HET1, HFL2, HGT10, HGT12, HGT17, HGT20, HGT4, HGT9, HHF1, HHF22, HHT2, HIS1,
HIS4, HIS5, HIS7, HMO1, HNM1, HNM4, HNT1, HOM2, HOM3, HOM6, HRT2, HSP12, HSP60, HSP90, HST3, HSX11, HTA2, HUT1, IAH1, IDH1, IDH2, IDI1, IDP1, IFF11, IFH1,
IFR2, ILV1, ILV2, ILV3, ILV5, ILV6, IMH3, INO1, IPK1, IPP1, ISW2, ITR1, JEM1, KAR2, KEX2, KIP1, KIP2, KRE30, KTI11, KTI12, LAB5, LAC1, LAG1, LAP41, LAS1,
LAT1, LCB2, LEU2, LEU3, LEU4, LEU42, LEU5, LHS1, LIG1, LIP8, LMO1, LPD1, LRG1, LSC2, LSM6, LTE1, LTV1, LYS1, LYS12, LYS2, LYS22, LYS4, MAE1, MAK16, MCA1,
MCD1, MCM1, MCM3, MCM6, MDG1, MDH1-1, MDL1, MDL2, MEA1, MED10, MED14, MED17, MED21, MET13, MET15, MET28, MET6, MEU1, MEX67, MFA1, MGE1, MIA40, MIM1, MIS11, MIS12,
MMD1, MNN15, MNN4, MNN9, MNT2, MNT3, MPS1, MRP2, MRPL10, MRPL19, MRPL3, MRPL37, MRPL40, MRPL6, MRPL8, MRS4, MSH3, MSO1, MSS51, MTLA2, MTLALPHA1, MTR2, MTS1, MVB12, NAM7,
NAN1, NCE103, NCP1, NDE1, NDH51, NDT80, NEP1, NGT1, NHP6A, NIK1, NIP1, NIT2, NMD3, NOC4, NOG1, NOP1, NOP14, NOP15, NOP6, NOP8, NOT3, NPL3, NPL6, NRG1, NRM1,
NRP1, NSA1, NUO1, NUO2, NUP, OAC1, OLE1, OPT1, PAM16, PAM17, PAM18, PAN6, PBP2, PBS2, PCK1, PDA1, PDB1, PDC11, PDC2, PDK2, PDR17, PDX3, PEA2, PEL1, PET9,
PEX13, PFK26, PGA15, PGA32, PGA38, PGA45, PGA53, PGA57, PGA6, PGI1, PGK1, PGM2, PHA2, PHO113, PHO4, PHO84, PHO86, PHO87, PHO88, PIN4, PLB1, PMA1, PMI1, PMT1, PMT2,
PMT4, PMT5, POL5, POM152, POP3, POR1, POX1, PPG1, PPT1, PRE8, PRO1, PRO3, PRR2, PRS5, PRT1, PST3, PTC2, PTH1, PTK2, PUP1, PUT1, PUT2, PWP2, QCR9, QDR3,
RAC1, RAP1, RAT1, RBE1, RBF1, RBT4, RCH1, RCL1, RCT1, REI1, RFC4, RGS2, RIM2, RIO2, RIP1, RKI1, RLI1, RLM1, RMS1, RNH1, RNH35, RNY11, ROT1, RPB7, RPC40,
RPF1, RPG1A, RPL10A, RPL11, RPL13, RPL14, RPL15A, RPL18, RPL19A, RPL21A, RPL23A, RPL25, RPL27A, RPL29, RPL3, RPL30, RPL32, RPL37B, RPL38, RPL42, RPL43A, RPL4B, RPL5, RPL7, RPL82,
RPL9B, RPN7, RPP0, RPP1A, RPS1, RPS10, RPS13, RPS14B, RPS15, RPS17B, RPS19A, RPS20, RPS21, RPS21B, RPS22A, RPS25B, RPS26A, RPS27, RPS3, RPS42, RPS4A, RPS5, RPS6A, RPS7A, RPS8A,
RPS9B, RRN11, RRP9, RRS1, RXT3, SAM2, SAM4, SAP8, SAR1, SAS10, SCH9, SCO1, SCW11, SCW4, SDH2, SDH4, SEC14, SEC21, SEC23, SEC24, SEC34, SEC61, SEC65, SEF1, SEH1,
SEN2, SEO1, SER1, SER2, SER33, SET2, SFL2, SFP1, SHE9, SHM1, SHM2, SIK1, SIR2, SKI2, SKO1, SLC1, SLD5, SLP2, SLR1, SLU7, SMD3, SMI1B, SMM1, SMP3, SNF5,
SNO1, SNT1, SNZ1, SOD1, SOD2, SOD4, SOD6, SOL3, SPB1, SPE1, SPE2, SPF1, SPR28, SPT23, SPT3, SPT7, SRB1, SRP40, SRR1, SSA2, SSF1, SSH1, SSU1, STE11, STE18,
STE3, STI1, SUC1, SUI2, SUI3, SUN41, SUT1, SWI1, SWI4, SWI6, TAF60, TAL1, TAZ1, TBF1, TCC1, TDH3, TEF1, THI20, THI6, THR1, THR4, TIF, TIF11, TIF3, TIF34,
TIF35, TIM13, TIM17, TIM23, TIM44, TIM54, TKL1, TLO9, TMA19, TNA1, TOK1, TOM40, TOM7, TOP1, TOS1, TOS4, TPI1, TRM1, TRM2, TRP2, TRP3, TRP4, TRP5, TRP99, TRR1,
TRX1, TRY5, TRY6, TSR1, TUF1, UBA2, UBC4, UBI3, UGA11, UGA3, UGA32, UGA33, ULP1, URA1, URA2, URA3, UTP13, UTP15, UTP18, UTP21, UTP22, UTP4, UTP5, UTP9, VAC7,
VAN1, VCX1, VTC3, WAL1, WBP1, WHI3, WOR1, WOR4, WRS1, XUT1, YAH1, YBN5, YCP4, YDJ1, YEA4, YHB4, YHM1, YHM2, YKE2, YMC1, YML6, YNK1, YPT53, YST1, YTA6,
YTM1, YVC1, ZCF13, ZCF17, ZCF2, ZCF21, ZCF22, ZCF3, ZFU2, ZWF1, tA(AGC)5, tE(UUC)1, tE(UUC)3, tE(UUC)4, tE(UUC)5, tF(GAA)3, tG(CCC)1, tG(GCC)3, tG(GCC)6, tH(GUG)1, tH(GUG)3, tK(UUU)2, tK(UUU)5, tP(AGG)1, tQ(UUG)1,
tR(UCU)4, tS(UGA)2, tT(AGU)1, tV(AAC)4, tY(GUA)1

RNA-seq analysis - TF Over-expression vs WT (indirect evidence; PMID 39575984). Strain SC5314. Condition: RNA-seq was performed on cells grown in SC medium (0.67% yeast nitrogen base with ammonium sulfate, 2% glucose, 0.079% complete supplement mixture) at 30°C. Cells were subcultured from an overnight YPD culture to an initial OD600 of 0.5 in SC medium and grown to early exponential phase. Genes positively regulated (1393):
ABP2, ADH5, ADO1, AGT1, AGE1, AGM1, AGP3, AKL1, ALD5, ALG2, ALG9, ALK2, ALK8, ALP1, ALS1, ALS2, ALS4, ALS7, AMS1, AOX1, APC1, APG7, APN1, APR1, AQY1,
ARA1, ARC15, ARC18, ARD, ARE2, ARG1, ARG4, ARG5,6, ARG8, ARL3, ARO9, ARP1, ASR1, ASR3, ATC1, ATG1, ATG15, ATG9, ATO5, ATO6, ATP6, ATP8, AUT7, AYR1, BBC1,
BET4, BGL2, BIO2, BLM3, BLP1, BMT3, BMT4, BMT6, BMT9, BNA4, BPH1, BRF1, BTS1, BUB3, BUL4, C1_00030C_A, C1_00160C_A, C1_00270W_A, C1_00310W_A, C1_00320W_A, C1_00410C_A, ATG18, C1_00470C_A, C1_00570C_A, C1_00580W_A,
C1_00630W_A, C1_00760W_A, C1_00830W_A, C1_00860W_A, C1_01080W_A, C1_01190C_A, C1_01340C_A, C1_01400C_A, C1_01530C_A, C1_01540W_A, C1_01610C_A, C1_01620C_A, C1_01710W_A, C1_01900C_A, C1_01910W_A, C1_01930W_A, C1_02000W_A, C1_02060W_A, C1_02100W_A, ATG5, C1_02220C_A, C1_02310C_A, C1_02320C_A, C1_02390W_A, C1_02470W_A,
MNN43, MNN44, C1_02730W_A, C1_02770W_A, C1_03120W_A, C1_03140W_A, C1_03150C_A, C1_03170C_A, C1_03260W_A, C1_03270W_A, C1_03400W_A, C1_03620C_A, C1_03690W_A, C1_03720C_A, C1_03750W_A, C1_03790C_A, C1_03840W_A, C1_03870C_A, NUE2, C1_03960C_A, C1_03990W_A, IFD1, C1_04030W_A, C1_04120C_A, C1_04220C_A,
RPN13, C1_04430C_A, C1_04440W_A, C1_04560W_A, C1_04590W_A, NEO1, C1_04700C_A, C1_04800C_A, C1_04860W_A, C1_04960C_A, C1_05160C_A, C1_05250W_A, C1_05370C_A, C1_05380C_A, C1_05440C_A, C1_05450W_A, C1_05540C_A, C1_05630C_A, C1_05650W_A, C1_05670W_A, C1_05690C_A, C1_06160W_A, C1_06340W_A, C1_06350W_A, C1_06430C_A,
C1_06620C_A, C1_06660W_A, C1_06970C_A, C1_07040C_A, C1_07050C_A, RTT102, C1_07160C_A, C1_07220W_A, C1_07260C_A, C1_07390W_A, C1_07440W_A, C1_07480C_A, C1_07590C_A, C1_07780W_A, ECO1, C1_07850C_A, OSH2, YPK1, C1_08820C_A, C1_08970W_A, C1_09000W_A, C1_09070W_A, C1_09220W_A, C1_09240C_A, C1_09310C_A,
C1_09340C_A, C1_09520C_A, C1_09650W_A, RFA3, C1_09780C_A, C1_09840C_A, CUB1, C1_10060C_A, C1_10170W_A, C1_10230C_A, C1_10280C_A, C1_10350C_A, C1_10360C_A, C1_10410W_A, GPC1, C1_10520W_A, C1_10560C_A, C1_10570C_A, C1_10620W_A, C1_10730W_A, C1_10840C_A, C1_11090C_A, C1_11150W_A, C1_11200W_A, C1_11270W_A,
C1_11390W_A, C1_11530C_A, C1_11610C_A, C1_11670W_A, C1_11780W_A, C1_11790W_A, C1_11890W_A, C1_11920W_A, C1_12000C_A, C1_12180C_A, C1_12240C_A, C1_12250C_A, C1_12580W_A, C1_12700W_A, RIB7, C1_12840W_A, C1_12870C_A, C1_12880C_A, C1_12930C_A, C1_13100W_A, C1_13180W_A, C1_13240W_A, C1_13430C_A, C1_13490C_A, C1_13600W_A,
C1_13650C_A, C1_13690C_A, C1_14020W_A, C1_14030W_A, C1_14050C_A, C1_14060W_A, C1_14170W_A, C1_14180W_A, C1_14190C_A, C1_14270W_A, C1_14310W_A, C1_14530W_A, C2_00180C_A, C2_00360C_A, C2_00420W_A, C2_00510W_A, C2_00540W_A, C2_00550W_A, C2_00600C_A, C2_00640W_A, C2_00740C_A, C2_00750W_A, C2_00760C_A, C2_00770W_A, C2_00860C_A,
C2_00920W_A, C2_00940W_A, C2_01040W_A, C2_01240C_A, C2_01450C_A, C2_01460C_A, C2_01490C_A, C2_01740C_A, C2_02040W_A, C2_02110C_A, ZRT3, C2_02220C_A, C2_02230C_A, C2_02290C_A, C2_02360C_A, C2_02410W_A, VAM6, C2_02500W_A, C2_02520W_A, C2_02550C_A, C2_02660W_A, ECS3, C2_02790C_A, C2_02840C_A, C2_02920W_A,
C2_03110W_A, C2_03140C_A, C2_03150C_A, C2_03420C_A, C2_03460C_A, C2_03910C_A, C2_04100W_A, C2_04110W_A, C2_04410W_A, C2_05050C_A, C2_05510C_A, ECS2, C2_05560W_A, C2_05570C_A, C2_05640W_A, C2_05810W_A, C2_05820W_A, C2_05860C_A, PPX1, C2_06350C_A, C2_06490W_A, C2_06710W_A, C2_06930C_A, HSH49, ZTA1,
C2_07220W_A, C2_07430C_A, C2_07440C_A, C2_07610C_A, C2_07630C_A, C2_07640W_A, C2_07790C_A, C2_07800W_A, C2_07840W_A, C2_07910C_A, C2_08060W_A, C2_08200W_A, C2_08330W_A, C2_08420W_A, C2_08510W_A, C2_08540C_A, C2_08700C_A, C2_08720W_A, C2_08950W_A, C2_09250W_A, C2_09280C_A, RHA1, C2_09480W_A, C2_09560C_A, C2_09590C_A,
C2_09650W_A, C2_09670C_A, C2_09710C_A, C2_09760W_A, COE1, C2_09810C_A, C2_09860C_A, C2_09880C_A, C2_09980W_A, C2_10000C_A, C2_10050W_A, ECS1, C3_00050C_A, C3_00190W_A, C3_00210C_A, C3_00380C_A, C3_00400C_A, C3_00500C_A, C3_00830C_A, C3_00940W_A, C3_01050C_A, C3_01120W_A, C3_01130C_A, C3_01230C_A, C3_01280W_A,
C3_01310W_A, C3_01540W_A, C3_01570W_A, PAL1, C3_01900C_A, C3_01950C_A, C3_02010C_A, C3_02060W_A, C3_02070C_A, C3_02090C_A, C3_02120W_A, C3_02140C_A, C3_02290W_A, C3_02330C_A, C3_02390W_A, C3_02750W_A, C3_02760C_A, C3_02790W_A, NSG2, C3_02900W_A, C3_02910W_A, C3_02920W_A, C3_02990C_A, C3_03150W_A, C3_03210W_A,
C3_03230C_A, DNF1, C3_03510C_A, C3_03530W_A, C3_03570C_A, PHB12, C3_03680W_A, C3_03690W_A, C3_03740W_A, C3_03760W_A, C3_03770C_A, C3_04130W_A, C3_04150W_A, C3_04170W_A, C3_04260W_A, C3_04310C_A, C3_04330C_A, C3_04410C_A, C3_04720C_A, C3_04740C_A, C3_04800C_A, C3_04840C_A, C3_04870W_A, C3_04920C_A, C3_05010C_A,
C3_05080W_A, C3_05360C_A, C3_05410W_A, C3_05640W_A, C3_05840W_A, C3_05850W_A, C3_05990C_A, C3_06040W_A, C3_06270C_A, C3_06280W_A, C3_06290W_A, C3_06400C_A, C3_06600C_A, C3_06630W_A, C3_06660C_A, C3_06810W_A, C3_06860C_A, C3_06940W_A, C3_07070C_A, C3_07280C_A, C3_07350W_A, C3_07380W_A, C3_07580W_A, RAD4, C3_07670W_A,
C4_00030C_A, C4_00070C_A, C4_00080C_A, C4_00210W_A, C4_00320C_A, C4_00390W_A, C4_00410W_A, C4_00500W_A, C4_00580W_A, C4_00680W_A, C4_00840W_A, C4_00860C_A, C4_00950C_A, SMF11, C4_01240C_A, C4_01340W_A, C4_01420W_A, C4_01510W_A, TAP42, C4_01760W_A, C4_01780C_A, ATG11, C4_01830C_A, C4_01950W_A, C4_01960C_A,
C4_01970W_A, C4_02040W_A, C4_02150C_A, C4_02200C_A, C4_02330C_A, C4_02340W_A, PRE7, C4_02570C_A, SLX4, CAC1, C4_02660W_A, C4_02670W_A, C4_02690W_A, C4_02700W_A, C4_02770C_A, C4_02860W_A, C4_02920W_A, MGM1, C4_03080W_A, C4_03200C_A, C4_03370C_A, C4_03530W_A, C4_03680C_A, C4_03690C_A, C4_03710C_A,
C4_03880W_A, C4_03920W_A, C4_03960W_A, C4_03990C_A, C4_04140W_A, C4_04200C_A, OMA1, C4_04600C_A, C4_04620C_A, C4_04660C_A, C4_04670C_A, C4_04750W_A, C4_05250W_A, C4_05350W_A, C4_05380C_A, C4_05440C_A, C4_05640C_A, C4_05800C_A, C4_05810W_A, C4_05890W_A, C4_05970W_A, REV1, NUM11, C4_06620C_A, C4_06650W_A,
C4_06730C_A, C4_06740C_A, C4_07010C_A, C4_07020C_A, C4_07060W_A, C4_07210W_A, C4_07220C_A, C5_00100C_A, C5_00140C_A, C5_00150C_A, C5_00280C_A, C5_00330C_A, EIP1, C5_00530W_A, UBC13, C5_00580W_A, C5_00600C_A, C5_00750C_A, C5_00920W_A, C5_01310W_A, C5_01440C_A, C5_01880C_A, C5_01890W_A, INP54, C5_02020C_A,
DOP1, C5_02140C_A, PRE4, C5_02330W_A, C5_02390C_A, C5_02450W_A, C5_02520W_A, C5_02560C_A, C5_02690W_A, HIR2, C5_02830W_A, C5_02850W_A, C5_02920W_A, RUT1, C5_03210C_A, C5_03300C_A, C5_03470C_A, C5_03490C_A, C5_03510C_A, C5_03670C_A, C5_03730W_A, C5_03740W_A, C5_03780C_A, C5_03870C_A, C5_03880C_A,
C5_03950W_A, C5_03960W_A, C5_04050W_A, C5_04140W_A, C5_04170W_A, C5_04260W_A, C5_04310W_A, C5_04320C_A, C5_04360C_A, C5_04470C_A, C5_04610W_A, C5_04870W_A, C5_04940W_A, C5_05040W_A, C5_05060C_A, C5_05070W_A, PSY4, C5_05350W_A, C5_05510C_A, C6_00120W_A, C6_00250W_A, C6_00390W_A, C6_00500C_A, C6_00540W_A, C6_00680C_A,
C6_00700C_A, C6_00710W_A, C6_00730W_A, C6_00770C_A, GPX31, AIP5, C6_00930C_A, C6_00980C_A, C6_01050W_A, C6_01090C_A, C6_01420C_A, GBU1, C6_01870C_A, C6_01940W_A, C6_01960W_A, C6_02030C_A, CMI1, C6_02140W_A, C6_02160W_A, C6_02180W_A, C6_02200C_A, C6_02330W_A, C6_02480W_A, C6_02660C_A, C6_02680W_A,
C6_02720C_A, C6_02790C_A, C6_02800W_A, C6_02930W_A, C6_02940C_A, C6_02950C_A, C6_03070C_A, C6_03240W_A, C6_03260W_A, C6_03300C_A, C6_03520C_A, CCZ1, C6_03590C_A, C6_03600C_A, C6_03620C_A, C6_03780C_A, C6_03880W_A, C6_03990C_A, C6_04080W_A, C6_04120C_A, C6_04190C_A, C6_04400W_A, C6_04410C_A, C6_04420W_A, C6_04440C_A,
C6_04470C_A, C6_04650W_A, C7_00120W_A, C7_00130W_A, C7_00150W_A, C7_00260C_A, C7_00310C_A, C7_00340C_A, C7_00350C_A, C7_00420C_A, C7_00580C_A, C7_00590W_A, C7_00600C_A, C7_00630C_A, C7_00790W_A, C7_00850W_A, GDA100, C7_00880C_A, C7_01040C_A, MSC3, C7_01100C_A, C7_01280C_A, C7_01700W_A, NSL1, C7_01940C_A,
C7_01990C_A, C7_02000C_A, C7_02010C_A, C7_02260W_A, C7_02280W_A, C7_02370W_A, C7_02420C_A, C7_02430C_A, C7_02450W_A, C7_02670W_A, C7_02850W_A, C7_02960C_A, C7_03030W_A, C7_03140W_A, C7_03150W_A, C7_03160W_A, C7_03240W_A, C7_03280C_A, C7_03460W_A, C7_03500W_A, C7_03560W_A, C7_03580C_A, C7_03640C_A, C7_03680W_A, C7_03690W_A,
C7_03780C_A, C7_03860W_A, SSQ1, ENV7, C7_04160W_A, C7_04210C_A, CAF16, CAN3, CAP1, CAS1, CCC1, CCH1, CDC15, CDC21, CDC53, CDC55, CDC7, CDR1, CDR2, CDR4, CEK1, CEK2, CFL2, CFL4, CFL5,
CHS7, CHS8, CHT4, CIRT4B, CLB2, CLN3, CMK1, CMK2, CM_00220W, CM_00230W, CM_00240W, CM_00250W, COB, COQ3, COQ5, COX1, COX15, COX2, COX3A, CPA1, CPY1, CRD2, CRG1, CRH11, CRL1,
CRP1, CR_00010C_A, CR_00060C_A, CR_00090C_A, CR_00220W_A, CR_00370W_A, CR_00470W_A, CR_00690C_A, CR_00750C_A, CR_00880W_A, CAB3, PRP40, CR_01090W_A, CR_01170W_A, CR_01180W_A, CR_01340W_A, CR_01350C_A, CR_01530C_A, CR_01720W_A, CR_01810C_A, FRK1, CR_02260C_A, CR_02410W_A, CR_02430C_A, CR_02470W_A,
CR_02510W_A, CR_02800C_A, ATG13, CR_02930W_A, CR_02970C_A, CR_03000C_A, CR_03120W_A, CR_03130W_A, CR_03220C_A, CR_03230W_A, CR_03300C_A, CR_03480W_A, CR_03520C_A, CR_03620C_A, CR_03640C_A, CR_03670W_A, CR_03690W_A, CR_03860C_A, CR_03870W_A, CR_03930C_A, CR_04120C_A, ARP5, CR_04220C_A, RON1, CR_04350C_A,
CR_04460C_A, CR_04490C_A, CR_04760C_A, CR_04770C_A, CR_04820W_A, CIS305, CIS304, CR_05210W_A, CR_05360C_A, CR_05460W_A, CR_05540C_A, CR_05560W_A, CR_05710C_A, CR_05750W_A, CR_05760C_A, CR_05770W_A, CR_05860W_A, CR_05880W_A, CR_05980W_A, CR_06090W_A, CR_06250W_A, CR_06290C_A, CR_06310W_A, CR_06380C_A, CR_06500C_A,
CR_06510W_A, CR_06550C_A, YBH3, CR_06580W_A, CR_06620W_A, CR_07160C_A, CR_07170W_A, CR_07190W_A, CR_07220C_A, CR_07300W_A, CR_07350W_A, CR_07480W_A, CR_07680C_A, CR_07780W_A, CR_07910C_A, CR_08040W_A, CR_08300C_A, CR_08310C_A, CR_08330W_A, CR_08350W_A, CR_08420W_A, CR_08430W_A, CR_08650C_A, CR_08670C_A, CR_08720W_A,
CR_09050C_A, CR_09100C_A, CR_09140C_A, CR_09610C_A, CR_09700W_A, CR_10200W_A, CR_10530W_A, CSC25, CSH1, CSM3, CSP1, CSR1, CTA1, CTA3, CTF18, CTF5, CTF8, CUP1, CWH8, CYB2, CYM1, CYP5, DAC1, DAK2, DAL1,
DAL5, DAL52, DAL8, DAL9, DCC1, DCG1, DCK2, DEM1, DFG5, DJP1, DNA2, DOA4, DOS2, DOT5, DUG3, DUR32, DUR7, DUT1, DYN1, EAF3, EBP1, ECE1, ECM29, ECM331, EFH1,
ELC1, ERG7, ERV1, ESA1, ESP1, ETR1, EXG2, FAA2-1, FAB1, FAV1, FCR1, FCY2, FDH1, FET3, FET34, FGR14, FGR51, FGR6-1, FGR6-10, FGR6-3, FGR6-4, FLC2, FMP45, FPG1, FRP1,
FRP6, FTH1, FTR2, FZO1, GAD1, GAL1, GAL10, GAL7, GAR1, GAT1, GCA1, GCA2, GCN5, GCY1, GDB1, GDI1, GEF2, GFA1, GLE1, GLG2, GLK1, GLK4, GLT1, GLX3, GNP1,
GPH1, GPI19, GPM2, GPX3, GRE2, GRR1, GSL1, GST2, GTT11, GTT12, GVP36, GYP2, GYP7, HAK1, HAL21, HAL22, HAP3, HEM13, HEX1, HEX3, HGC1, HGT18, HGT19, HGT3, HHT1,
HIR1, HMI1, BIO5, HOL4, HOS1, HOS3, HPD1, HPT1, HRT1, HSE1, HSK3, HSL1, HSM3, HSP21, HSP31, HSP70, HWP1, HXK1, HYR1, HYU1, IFA14, IFA21, IFA4, IFD6, IFE1,
IFE2, IFF6, IFF8, IFI3, IFK2, IFM3, IFR1, IFU5, IHD1, IML2, IPK2, IRO1, IRR1, ISA1, ISA2, IST1, IST2, ISY1, JAB1, KAP120, KNS1, KRE62, KSP1, KSR1, LAP3,
LAP4, LCB4, LDG3, LIG4, LIP10, LIP3, LIP4, LIP5, LPG20, LYP1, MAF1, MAK32, MAL2, MAM33, MDM34, MDN1, MDR1, MEC1, MEC3, MED11, MEP2, MET16, MET3, MET4, MGM101,
MID1, MIF2, MIH1, MLH1, MMS22, MNN1, MNN12, MNN14, MNN2, MNN22, MNN45, MODF, MOH1, MP65, MPH1, MRF1, MRV2, MRV8, MSB2, MSH2, MSK1, MSM1, MSN4, MSS4, MTW1,
MUC1, MUM2, MUQ1, MXR1, MYO5, NAD1, NAD4, NAD4L, NAD5, NAD6, NAM2, NBN1, NCE4, NCR1, NHX1, NIP100, NOT4, NPL4, NSP1, NUF2, NUP159, OFD1, OFI1, OGG1, OLE2,
OPT2, OPT3, OPT7, OPT8, OPY2, OSM1, OSM2, OYE22, OYE32, PCL1, PDS5, PEP12, PEP3, PEP7, PEP8, PEX17, PEX5, PEX7, PGA13, PGA23, PGA26, PGA28, PGA31, PGA37, PGA4,
PGA44, PGA52, PGA54, PGA62, PHB1, PHB2, PHO114, PHO13, PHO23, PHO85, PHR1, PIN3, PIR1, PLB3, PLB5, PMS1, PMT6, PNC1, PNG2, PNP1, POB3, POL3, POL93, POT1-2, PPE1,
PPH3, PR26, PRA1, PRB1, PRC2, PRD1, PRE10, PRE3, PRE5, PRE9, PRM1, PRM9, PRN1, PRN3, PRP13, PRX1, PSA2, PSD1, PSF1, PSF3, PST1, PST2, PTP2, PTR22, PUP2,
RAD1, RAD10, RAD14, RAD16, RAD18, RAD2, RAD3, RAD50, RAD51, RAD52, RAD54, RAD57, RAD59, RAD7, RAD9, RAM2, RAV2, RAX2, RBR1, RBR3, RBT1, RFC3, RCN1, RDH54, REV3,
REX3, RFA1, RFA2, RFC1, RFC5, RFX2, RGA2, RGD1, RGD3, RHD3, RHR2, RIM1, RIM15, RIM20, RIM9, RME1, RNR22, RNR3, ROB1, ROT2, RPN1, RPN2, RPN3, RPN4, RPN5,
RPN8, RPR2, RPS27A, RPT1, RPT2, RPT4, RPT5, RRNL, RRNS, RTA3, RTA4, RTG1, RTT101, RTT109, RUB1, RVS161, SAH1, SAP10, SAP2, SAP30, SAP7, SCL1, SCR1, SCT1, SCT2,
SDS22, SDS24, SEC2, SEC5, SEC6, SEC9, SEF2, SFI1, SFT2, SGE1, SGO1, SGS1, SGT1, SIM1, SIP5, SLA2, KER1, SMC1, SMC2, SMC3, SMC4, SMC6, SMF12, SNF1, SNF7,
SNG3, SNG4, SNX4, SOD3, SOD5, SOU1, SPC19, SPO11, SPO72, SPR3, SPS20, SPT10, SPT6, SRB8, SRB9, SRO77, SSD1, SSR1, SST2, SSU81, SSY1, STB3, STE13, STE23, STF2,
STP4, STV1, SUA72, SUL2, SUR7, SYG1, TAC1, TAF4, TEL1, TERT, TES15, TFC4, TFS1, TGL99, TIP120, TIP20, TLO1, TLO10, TLO11, TLO13, TLO16, TLO4, TLO8, TOA2, TOM1,
TOP2, TPK2, TPO2, TPO3, TPO4, TPS1, TPS2, TPS3, TRA1, TSC11, TUB2, TUB4, TUP1, UBA4, UBC8, UBI4, UBP6, UFE1, UGA1, UGA2, UGA4, UGT51C1, UME6, UME7, UPC2,
URA7, USO6, VID27, VMA8, VPS11, VPS13, VPS15, VPS2, VPS21, VPS24, VPS27, VPS34, VPS35, VPS4, VPS41, VPS51, VPS53, VPS70, VPS8, VTI1, WSC1, WSC2, WSC4, XOG1, XYL2,
YAK1, YBL053, YCF1, YCG1, YCS4, YDC1, YFH1, YIM1, YKU80, YMC2, YPD1, YPT1, YPT52, YTH1, YWP1, ZCF1, ZCF18, ZCF25, ZCF26, ZCF38, ZCF5, ZCF9, ZDS1, ZNC1, ZRT2,
tA(UGC)3mt, tC(GCA)3mt, tE(UUC)7, tF(GAA)6mt, tG(UCC)3mt, tH(GUG)4mt, tH(GUG)5mt, tI(GAU)1mt, tL(UAA)6mt, tL(UAG)1mt, tM(CAU)5mt, tN(GUU)5mt, tS(UGA)4mt, tT(UGU)3mt, tT(UGU)4mt, tW(UCA)1mt, tY(GUA)5mt, tY(GUA)6mt

RNA-seq analysis - WT vs TF Deletion (indirect evidence; PMID 40265929). Strain SC5314. Condition: Cultured in YPD medium with 400 micromolar of iron chelator bathophenanthrolinedisulfonic acid (BPS) for 24 h, and subsequently cultured in YPD medium for 5 h (high iron environment). Transcription factor gene deletion. Genes negatively regulated (2049):
AAF1, AAP1, ABD1, ACC1, ACP1, ADE1, ADE13, ADE17, ADE2, ADE5,7, ADE6, ADH2, ADH3, ADH5, ADP1, AFG1, VIP1, AGT1, AGA1, AGP2, AGP3, AHP2, AIP2, AKL1, ALD5,
ALG1, ALG9, ALK2, ALK8, ALO1, ALS1, ALS2, ALS4, ALS5, ALS7, ALS9, AMO1, AMO2, AMS1, AOX2, APC1, APG7, APN1, APR1, APS3, AQY1, ARA1, ARD, ARE2, ARF1,
ARG1, ARG11, ARG4, ARG5,6, ARG8, ARG81, ARO9, ARP3, ARR3, ASR1, ASR3, ATC1, ATG1, ATG15, ATO5, ATO6, ATP1, ATP14, ATP17, ATP18, ATP19, ATP2, ATP3, ATP5, ATP6,
ATP9, ATS1, ATX1, AUT7, AYR1, AYR2, BAS1, BAT21, BBC1, BCK1, BIO32, BLM3, BMT3, BMT5, BMT9, BNA4, BNR1, BPH1, BRF1, BTA1, BUD14, BUD21, BUD23, BZZ1, C1_00100C_A,
C1_00190C_A, C1_00200C_A, C1_00270W_A, C1_00310W_A, C1_00320W_A, C1_00420W_A, ATG18, C1_00450C_A, C1_00460W_A, C1_00470C_A, C1_00520W_A, C1_00530C_A, C1_00580W_A, C1_00630W_A, C1_00760W_A, C1_00830W_A, C1_00880W_A, ORC6, C1_01010W_A, C1_01040W_A, C1_01180C_A, C1_01190C_A, C1_01210W_A, C1_01220C_A, C1_01400C_A,
C1_01460W_A, C1_01470W_A, C1_01490W_A, C1_01510W_A, C1_01540W_A, C1_01610C_A, C1_01630W_A, C1_01840C_A, C1_01850C_A, C1_01930W_A, C1_02020W_A, C1_02030C_A, C1_02270C_A, C1_02390W_A, C1_02440C_A, C1_02650W_A, MNN43, C1_02730W_A, C1_02940C_A, C1_02950W_A, C1_03050W_A, C1_03120W_A, C1_03240W_A, C1_03260W_A, C1_03270W_A,
